Organism: Homo sapiens

Regulation collected from pathway and interaction resources:
- AR (Androgen receptor) regulates transcription of [this gene product] [HTRIdb; PMID 20610535]
- E2F4 (Transcription factor E2F4) regulates transcription of [this gene product] [HTRIdb; PMID 17531812]

Intercellular roles and location: ecm, extracellular, intracellular, receptor, secreted, secreted enzyme, secreted peptidase

Target: CPA2
Identifier: P48052
Protein name: Carboxypeptidase A2